An enzyme class
Reactions measured:
- H2O + 2-Aminobenzoyl-RKVVNVSTGKAPEA-3-nitrotyrosine <-> TGKAPEA-3-nitrotyrosine + 2-Aminobenzoyl-RKVVNVS

EC 3.4.22.15, cathepsin L (SABIO-RK enzyme)
Other names: Aldrichina grahami cysteine proteinase
Class: Hydrolases > Acting on peptide bonds (peptide hydrolases) > Cysteine endopeptidases